Notch signaling pathway (SBML model, repository biomodels-net/path2models)

Organism: Homo sapiens
Annotated as: KEGG hsa04330, GO:0007219

Model of “Notch signaling pathway” in “Homo sapiens (human)”
The Notch signaling pathway is an evolutionarily conserved, intercellular signaling mechanism essential for proper embryonic development in all metazoan organisms in the Animal kingdom. The Notch proteins (Notch1-Notch4 in vertebrates) are single-pass receptors that are activated by the Delta (or Delta-like) and Jagged/Serrate families of membrane-bound ligands. They are transported to the plasma membrane as cleaved, but otherwise intact polypeptides. Interaction with ligand leads to two additional proteolytic cleavages that liberate the Notch intracellular domain (NICD) from the plasma membrane. The NICD translocates to the nucleus, where it forms a complex with the DNA binding protein CSL, displacing a histone deacetylase (HDAc)-co-repressor (CoR) complex from CSL. Components of an activation complex, such as MAML1 and histone acetyltransferases (HATs), are recruited to the NICD-CSL complex, leading to the transcriptional activation of Notch target genes.
Original Entry
KGML comment: “Creation date: Mar 31, 2009 11:06:20 +0900 (JST)”
KGML version was: 0.71

Compartments: Notch signaling pathway (size 1)

Species
- NCSTN: symbol qual_NCSTN; KEGG hsa:23385; GeneID 23385; OMIM:605254; Ensembl ENSG00000162736; UniProt Q92542 NCSTN; UniProt Q5T208 NCSTN; hgnc HGNC:17091. Original Kegg Entry Description for “NCSTN, APH2, KIAA0253”: nicastrin
- APH1A: symbol qual_APH1A; KEGG hsa:51107; GeneID 51107; OMIM:607629; Ensembl ENSG00000117362; UniProt Q96BI3 APH1A; UniProt B4DUG7; UniProt B4DQK0 APH1A; UniProt Q5TB22 APH1A. Original Kegg Entry Description for “APH1A, 6530402N02Rik, APH-1, APH-1A, CGI-78”: anterior pharynx defective 1 homolog A (C. elegans)
- PSEN: symbol qual_PSEN; KEGG hsa:5663; KEGG hsa:5664; GeneID 5663; GeneID 5664; OMIM:104311; OMIM:600759; Ensembl ENSG00000080815; Ensembl ENSG00000143801. Original Kegg Entry Description for “PSEN1, AD3, FAD, PS-1, PS1, S182”: presenilin 1 Description for “PSEN2, AD3L, AD4, CMD1V, PS2, STM2”: presenilin 2 (Alzheimer disease 4)
- MAPK signaling pathway: symbol qual_MAPK_signaling_pathway; KEGG hsa04010. Original Kegg Entry MAPK signaling pathway - Homo sapiens (human)
- HDAC: symbol qual_HDAC; KEGG hsa:3065; KEGG hsa:3066; GeneID 3065; GeneID 3066; OMIM:601241; OMIM:605164; Ensembl ENSG00000116478; Ensembl ENSG00000196591. Original Kegg Entry Description for “HDAC1, DKFZp686H12203, GON-10, HD1, RPD3, RPD3L1”: histone deacetylase 1 Description for “HDAC2, HD2, RPD3, YAF1”: histone deacetylase 2 (EC:3.5.1.98)
- CIR1: symbol qual_CIR1; KEGG hsa:9541; GeneID 9541; OMIM:605228; Ensembl ENSG00000138433; UniProt Q86X95 CIRSR; hgnc HGNC:24217. Original Kegg Entry Description for “CIR1, CIR”: corepressor interacting with RBPJ, 1
- CTBP: symbol qual_CTBP; KEGG hsa:1487; KEGG hsa:1488; GeneID 1487; GeneID 1488; OMIM:602618; OMIM:602619; Ensembl ENSG00000159692; Ensembl ENSG00000175029. Original Kegg Entry Description for “CTBP1, BARS, MGC104684”: C-terminal binding protein 1 Description for “CTBP2”: C-terminal binding protein 2
- NCOR2: symbol qual_NCOR2; KEGG hsa:9612; GeneID 9612; OMIM:600848; Ensembl ENSG00000196498; UniProt Q9Y618 NCOR2; UniProt C9JE98; UniProt C9J0Q5; UniProt C9JFD3. Original Kegg Entry Description for “NCOR2, CTG26, FLJ25011, N-CoR2, SMAP270, SMRT, SMRTE, SMRTE-tau, TNRC14, TRAC, TRAC-1, TRAC1”: nuclear receptor corepressor 2
- PTCRA: symbol qual_PTCRA; KEGG hsa:171558; GeneID 171558; OMIM:606817; Ensembl ENSG00000171611; UniProt Q6ISU1 PTCRA; UniProt Q6ZNR1; hgnc HGNC:21290. Original Kegg Entry Description for “PTCRA, PT-ALPHA, PTA”: pre T-cell antigen receptor alpha
- HES: symbol qual_HES; KEGG hsa:3280; KEGG hsa:388585; GeneID 3280; GeneID 388585; OMIM:139605; OMIM:607348; Ensembl ENSG00000114315; Ensembl ENSG00000197921. Original Kegg Entry Description for “HES1, FLJ20408, HES-1, HHL, HRY, bHLHb39”: hairy and enhancer of split 1, (Drosophila) Description for “HES5, bHLHb38”: hairy and enhancer of split 5 (Drosophila)
- RBPJ: symbol qual_RBPJ; KEGG hsa:11317; KEGG hsa:3516; GeneID 11317; GeneID 3516; OMIM:147183; Ensembl ENSG00000124232; Ensembl ENSG00000168214; UniProt Q9UBG7 RBPJL. Original Kegg Entry Description for “RBPJL, RBP-L, RBPSUHL, SUH, SUHL”: recombination signal binding protein for immunoglobulin kappa J region-like Description for “RBPJ, CBF1, IGKJRB, IGKJRB1, KBF2, MGC61669, RBP-J, RBPJK, RBPSUH, SUH, csl”: recombination signal binding protein for immunoglobulin kappa J region
- SNW1: symbol qual_SNW1; KEGG hsa:22938; GeneID 22938; OMIM:603055; Ensembl ENSG00000100603; UniProt Q13573 SNW1; hgnc HGNC:16696. Original Kegg Entry Description for “SNW1, Bx42, MGC119379, NCOA-62, PRPF45, Prp45, SKIIP, SKIP”: SNW domain containing 1
- KAT2A: symbol qual_KAT2A; KEGG hsa:1387; KEGG hsa:2033; KEGG hsa:2648; KEGG hsa:8850; GeneID 1387; GeneID 2033; GeneID 2648; GeneID 8850. Original Kegg Entry Description for “CREBBP, CBP, KAT3A, RSTS”: CREB binding protein (EC:2.3.1.48) Description for “EP300, KAT3B, RSTS2, p300”: E1A binding protein p300 Description for “KAT2A, GCN5, GCN5L2, MGC102791, PCAF-b, hGCN5”: K(lysine) acetyltransferase 2A (EC:2.3.1.48) Description for “KAT2B, CAF, P, P/CAF, PCAF”: K(lysine) acetyltransferase 2B (EC:2.3.1.48)
- MAML: symbol qual_MAML; KEGG hsa:55534; KEGG hsa:84441; KEGG hsa:9794; GeneID 55534; GeneID 84441; GeneID 9794; OMIM:608991; OMIM:607537. Original Kegg Entry Description for “MAML3, CAGH3, ERDA3, GDN, MAM-2, MAM2, TNRC3”: mastermind-like 3 (Drosophila) Description for “MAML2, DKFZp686N0150, KIAA1819, MAM-3, MAM2, MAM3, MGC176701, MLL-MAML2”: mastermind-like 2 (Drosophila) Description for “MAML1, FLJ53540, KIAA0200, Mam-1, Mam1”: mastermind-like 1 (Drosophila)
- ADAM17: symbol qual_ADAM17; KEGG hsa:6868; GeneID 6868; OMIM:603639; Ensembl ENSG00000151694; UniProt P78536 ADAM17; UniProt B2RNB2; hgnc HGNC:195; EC 3.4.24.86. Original Kegg Entry Description for “ADAM17, ADAM18, CD156B, CSVP, MGC71942, NISBD, TACE”: ADAM metallopeptidase domain 17 (EC:3.4.24.86)
- PSENEN: symbol qual_PSENEN; KEGG hsa:55851; GeneID 55851; OMIM:607632; Ensembl ENSG00000205155; UniProt Q9NZ42 PSENEN; hgnc HGNC:30100. Original Kegg Entry Description for “PSENEN, MSTP064, PEN-2, PEN2”: presenilin enhancer 2 homolog (C. elegans)
- DTX: symbol qual_DTX; KEGG hsa:113878; KEGG hsa:151636; KEGG hsa:1840; KEGG hsa:196403; KEGG hsa:23220; GeneID 113878; GeneID 151636; GeneID 1840. Original Kegg Entry Description for “DTX2, KIAA1528, MGC71098, RNF58”: deltex homolog 2 (Drosophila) Description for “DTX3L, BBAP”: deltex 3-like (Drosophila) Description for “DTX1, hDx-1”: deltex homolog 1 (Drosophila) Description for “DTX3, FLJ34766, MGC138863, MGC138864, RNF154”: deltex homolog 3 (Drosophila) Description for “DTX4, KIAA0937, MGC141899, RNF155”: deltex homolog 4 (Drosophila)
- NUMB: symbol qual_NUMB; KEGG hsa:8650; KEGG hsa:9253; GeneID 8650; GeneID 9253; OMIM:603728; OMIM:604018; Ensembl ENSG00000133961; Ensembl ENSG00000105245. Original Kegg Entry Description for “NUMB, S171, C14orf41”: numb homolog (Drosophila) Description for “NUMBL, CAG3A, CTG3a, NBL, NUMB-R, NUMBLIKE, NUMBR, TNRC23”: numb homolog (Drosophila)-like
- JAG: symbol qual_JAG; KEGG hsa:182; KEGG hsa:3714; GeneID 182; GeneID 3714; OMIM:601920; OMIM:602570; Ensembl ENSG00000101384; Ensembl ENSG00000184916. Original Kegg Entry Description for “JAG1, AGS, AHD, AWS, CD339, HJ1, JAGL1, MGC104644”: jagged 1 Description for “JAG2, HJ2, SER2”: jagged 2
- NOTCH: symbol qual_NOTCH; KEGG hsa:4851; KEGG hsa:4853; KEGG hsa:4854; KEGG hsa:4855; GeneID 4851; GeneID 4853; GeneID 4854; GeneID 4855. Original Kegg Entry Description for “NOTCH1, TAN1, hN1”: notch 1 Description for “NOTCH2, AGS2, HJCYS, hN2”: notch 2 Description for “NOTCH3, CADASIL, CASIL”: notch 3 Description for “NOTCH4, FLJ16302, INT3, MGC74442, NOTCH3”: notch 4
- DVL: symbol qual_DVL; KEGG hsa:1855; KEGG hsa:1856; KEGG hsa:1857; GeneID 1855; GeneID 1856; GeneID 1857; OMIM:601365; OMIM:602151. Original Kegg Entry Description for “DVL1, DVL, DVL1L1, MGC54245”: dishevelled, dsh homolog 1 (Drosophila) Description for “DVL2”: dishevelled, dsh homolog 2 (Drosophila) Description for “DVL3, KIAA0208”: dishevelled, dsh homolog 3 (Drosophila)
- MFNG: symbol qual_MFNG; KEGG hsa:3955; KEGG hsa:4242; KEGG hsa:5986; GeneID 3955; GeneID 4242; GeneID 5986; OMIM:602576; OMIM:602577. Original Kegg Entry Description for “LFNG, SCDO3”: LFNG O-fucosylpeptide 3-beta-N-acetylglucosaminyltransferase (EC:2.4.1.222) Description for “MFNG”: MFNG O-fucosylpeptide 3-beta-N-acetylglucosaminyltransferase (EC:2.4.1.222) Description for “RFNG”: RFNG O-fucosylpeptide 3-beta-N-acetylglucosaminyltransferase (EC:2.4.1.222)
- DLL: symbol qual_DLL; KEGG hsa:10683; KEGG hsa:28514; KEGG hsa:54567; GeneID 10683; GeneID 28514; GeneID 54567; OMIM:602768; OMIM:606582. Original Kegg Entry Description for “DLL3, SCDO1”: delta-like 3 (Drosophila) Description for “DLL1, DELTA1, DL1, Delta”: delta-like 1 (Drosophila) Description for “DLL4, MGC126344, hdelta2”: delta-like 4 (Drosophila)
- undefined: symbol qual_undefined; KEGG hsa:23385; KEGG hsa:55851; KEGG hsa:51107; KEGG hsa:5663; KEGG hsa:5664. Original Kegg Entry This species is a group, consisting of 4 components: NCSTN PSENEN APH1A PSEN

Logical rules
- NOTCH: 
   inputs: DLL (activates)
- DTX: 
   inputs: NOTCH (activates)
- NOTCH: 
   inputs: ADAM17 (activates)
- NOTCH: 
   inputs: undefined (activates)
- NOTCH: 
   inputs: MFNG (activates)
- RBPJ: 
   inputs: NOTCH (activates)
- RBPJ: 
   inputs: undefined (activates)
- HES: 
   inputs: RBPJ (activates)
- PTCRA: 
   inputs: RBPJ (activates)
- NOTCH: 
   inputs: JAG (inhibits)
- NOTCH: 
   inputs: DVL (inhibits)
- NOTCH: 
   inputs: NUMB (inhibits)
- RBPJ: 
   inputs: undefined (inhibits)
- RBPJ: 
   inputs: HDAC (inhibits)
- RBPJ: 
   inputs: undefined (inhibits)
- SNW1: 
   inputs: RBPJ (regulates)